# GPR143
Organism: Homo sapiens
Protein name: G protein-coupled receptor 143

Ligands in cell-cell communication lists:
L-Dopa: listed by MEBOCOST, MetaLinksDB; metabolite receptor; metabolite activation
Ldopa (made or released through TYR): listed by CellPhoneDB v5; Signaling by Serotonin/Dopamine; ligand-receptor
TYR (Tyrosinase): listed by OmniPath ligrecextra